EC 2.3.2.5: glutaminyl-peptide cyclotransferase (BRENDA) (part 8 of 10)
Reaction: L-glutaminyl-peptide = 5-Oxoprolyl-peptide + NH3

Function (continued):
- physiological function (the glutaminyl-peptide cyclotransferase-like protein (QPCTL) is a Golgi-resident enzyme that, like its secreted family member QPCT, can catalyze the cyclization of N-terminal glutamine and glutamic acid residues on target proteins into an N-terminal pyroglutamate residue (pGlu). QPCTL is a major component of the CD47-SIRPalpha checkpoint. Diglutamate formation occurs early in the CD47 protein life cycle and fully depends on QPCTL. QPCTL is critical for diglutamate formation on CD47 at the SIRPalpha binding site shortly after biosynthesis. QPCTL is a modulator of CD47-SIRPalpha binding. Genetic and pharmacological interference with QPCTL activity enhances antibody-dependent cellular phagocytosis and cellular cytotoxicity of tumor cells. Interference with QPCTL expression leads to a major increase in neutrophil-mediated killing of tumor cells in vivo); Homo sapiens [Logtenberg 2019]

Expression:
- up-regulated (the enzyme is upregulated during the bloodmeal); Ixodes scapularis, Amblyomma maculatum [Adamson 2013]

Localisation:
- cell surface; Homo sapiens [Wu 2019, Logtenberg 2019]
- chromaffin granule; Bos taurus [Busby 1987]
- endoplasmic reticulum; Mus musculus [Hartlage-Ruebsamen 2009]
- extracellular; Homo sapiens [Huang 2011, Vijayan 2019, Tran 2019]
- extracellular (isoform DromeQC); Drosophila melanogaster [Koch 2012a]
- extracellular (secretory isozyme); Homo sapiens [Pozzi 2018]
- extracellular (the enzyme is secreted); Conus araneosus, Conus frigidus, Conus litteratus, Conus monile, Conus amadis, Conus miles [Vijayasarathy 2018]
- extracellular (the isozyme is secreted); Homo sapiens [Bender 2019, Xu 2019]
- Golgi apparatus; Mus musculus, Homo sapiens [Hartlage-Ruebsamen 2009, Huang 2011, Bender 2019, Wu 2019, Pozzi 2018, Logtenberg 2019, Vijayan 2019]
- Golgi apparatus (exclusively localized within the Golgi complex, obviously retained by the N-terminus. Retention in the Golgi complex suggests involvement in the protein maturation machinery); Homo sapiens [Cynis 2008b]
- Golgi complex; Homo sapiens [Stephan 2009]
- Golgi membrane; Homo sapiens [Xu 2019]
- Golgi membrane (unlike QC, the secreted isozyme, isozyme isoQC exclusively localizes within the Golgi complex via a transmembrane domain); Homo sapiens [Wu 2019]
- mitochondrion (isoform isoDromeQC); Drosophila melanogaster [Koch 2012a]
- secretory granule; Bos taurus, Mus musculus [Fischer 1987, Hartlage-Ruebsamen 2009]
- secretory vesicle; Homo sapiens, Bos taurus [Cynis 2014]
- soluble; Carica papaya [Gololobov 1994]
- soluble (a 40000 Da enzyme form is exclusively detected in soluble pituitary extract, a 32000 Da enzyme form is detected in soluble fraction of all tissues which show immunoreactivity. The difference in the two immunoreacive proteins lies in the proteolytic cleavage within a hydrophilic region approximately 80 amino acids from the carboxy-terminus); Bos taurus [Sykes 1999]
- vesicular fraction; Bos taurus [Busby 1987]

Source tissue:
- enzyme QC is abundant in mammalian secretory tissue such as secretory glands or brain tissue including hippocampus and cortex; Homo sapiens [Li 2016]
- expression of Porphyromonas gingivalis enzyme PgQC in human host subgingival biofilm. No enzyme in gingival crevicular fluid; Porphyromonas gingivalis [Bender 2019]
- isozyme expression analysis in patients with chronic periodontitis (CP) and rheumatoid arthritis (RA), overview; Homo sapiens [Bender 2019]
- no activity in HEK-293T cells; Homo sapiens [Wu 2019]
- not in anterodorsal thalamic nucleus, perifornical nucleus, and granule cells; Mus musculus [Hartlage-Ruebsamen 2018]
- tissue distribution of enzyme and 5-oxoprolyl-Abeta3-40/42 peptide, detailed overview; Homo sapiens [Schlenzig 2018]
- ubiquitous expression; Homo sapiens [Cynis 2008b]
- A-375 cell; Homo sapiens [Logtenberg 2019]
- A-431 cell; Homo sapiens [Logtenberg 2019]
- A-549 cell; Homo sapiens [Logtenberg 2019]
- adrenal medulla; Bos taurus [Busby 1987, Cynis 2014]
- amygdala; Mus musculus [Hartlage-Ruebsamen 2018]
- ARP-1 cell; Homo sapiens [Wu 2019]
- astrocyte; Mus musculus [Waniek 2015]
- B-lymphocyte (secretory and non-secretory cell line P3X63Ag8); Homo sapiens [Busby 1987]
- beta-TC3 cell; Mus musculus [Cynis 2006]
- bone marrow; Homo sapiens [Huang 2005a, Huang 2005b]
- brain; Rattus norvegicus, Bos taurus, Boiga irregularis, Boiga dendrophila, Homo sapiens, Mus musculus [Busby 1987, Fischer 1987, Sykes 1999, Pawlak 2006, Schilling 2008b, Hook 2008, Hartlage-Ruebsamen 2009, Li 2016, Schlenzig 2018, Hartlage-Ruebsamen 2018, Vijayan 2019]
- brain (highest enzymatic activity is detected in ventral brain, followed by cortex and hippocampus); Mus musculus [Hoefling 2014]
- brain cortex; Mus musculus [Waniek 2015, Becker 2016, Hoefling 2014]
- brain cortex (high expression of QC in neurons of several cell layers of the cortex and hippocampus); Rattus norvegicus [Schilling 2008a]
- carcinoma cell; Homo sapiens [Wu 2019, Logtenberg 2019]
- central nervous system; Homo sapiens [Hielscher-Michael 2016]
- cerebellum; Mus musculus [Becker 2016]
- cerebral cortex; Homo sapiens [Li 2016]
- cerebrospinal fluid; Homo sapiens [Bridel 2017]
- cerebrospinal fluid (slightly lower glutaminyl cyclase activity in cerebrospinal fluid of multiple sclerosis patients compared to controls. The presence of glutaminyl cyclase in cerebrospinal fluid can stabilize peptides from degradation by aminopeptidases); Homo sapiens [Gontsarova 2008]
- colorectal cancer cell; Homo sapiens [Logtenberg 2019]
- corpus striatum; Homo sapiens [Hielscher-Michael 2016]
- DLD-1 cell; Homo sapiens [Wu 2019, Logtenberg 2019]
- Edinger-Westphal nucleus; Mus musculus [Hartlage-Ruebsamen 2018]
- HAP-1 cell; Homo sapiens [Logtenberg 2019]
- HCT-116 cell; Homo sapiens [Wu 2019]
- heart; Mus musculus [Hartlage-Ruebsamen 2009]
- HEK-293 cell; Homo sapiens [Cynis 2006]
- HeLa cell; Homo sapiens [Cynis 2006]
- Hep-G2 cell; Homo sapiens [Xu 2019]
- hepatoma cell; Homo sapiens [Xu 2019]
- hippocampus; Mus musculus, Homo sapiens [Hartlage-Ruebsamen 2009, Hartlage-Ruebsamen 2011, Waniek 2015, Becker 2016, Hoefling 2014, Li 2016, Ngo 2018, Schlenzig 2018, Hielscher-Michael 2016]
- hippocampus (high expression of QC in neurons of several cell layers of the cortex and hippocampus); Rattus norvegicus [Schilling 2008a]
- hippocampus (in interneurons and pyramidal cells, not in granule cells); Mus musculus [Hartlage-Ruebsamen 2018]
- hypophysis; Homo sapiens [Hielscher-Michael 2016]
- hypothalamus; Rattus norvegicus, Mus musculus, Homo sapiens [Fischer 1987, Hartlage-Ruebsamen 2009, Becker 2016, Hielscher-Michael 2016]
- IMR-32 cell; Homo sapiens [Cynis 2014]
- JURKAT cell; Homo sapiens [Wu 2019]
- kidney; Oryctolagus cuniculus [Bowser 2013]
- kidney (very low expression); Mus musculus [Hartlage-Ruebsamen 2009]
- L-363 cell (plasma cell leukemia cell line); Homo sapiens [Cynis 2006]
- L-929 cell; Mus musculus [Cynis 2006]
- lateral hypothalamus; Mus musculus [Hartlage-Ruebsamen 2018]
- latex; Carica papaya [Oberg 1998, Gololobov 1996, Zerhouni 1997, Azarkan 2002, Azarkan 2005, Cornell 2009]
- latex (estimated as a fraction of papaya latex); Carica papaya [Cornell 2009]
- laticifer; Carica papaya [Oberg 1998]
- liver; Mus musculus [Hartlage-Ruebsamen 2009]
- locus ceruleus; Mus musculus [Hartlage-Ruebsamen 2018]
- lung; Mus musculus [Hartlage-Ruebsamen 2009]
- lung cancer cell; Homo sapiens [Logtenberg 2019]
- marrow cell; Homo sapiens [Logtenberg 2019]
- medulla oblongata; Mus musculus [Becker 2016]
- melanoma cell; Homo sapiens [Logtenberg 2019]
- NCI-H929 cell; Homo sapiens [Wu 2019]
- neocortex; Mus musculus [Hartlage-Ruebsamen 2009]
- neuroblastoma cell; Homo sapiens [Cynis 2014]
- neuron; Mus musculus, Homo sapiens [Hartlage-Ruebsamen 2011, Waniek 2015, Becker 2016, Ngo 2018, Schlenzig 2018]
- NU-DUL-1 cell; Homo sapiens [Wu 2019]
- piriform area; Mus musculus [Hartlage-Ruebsamen 2018]
- pituitary gland; Homo sapiens, Sus scrofa, Bos taurus [Busby 1987, Fischer 1987, Sykes 1999, Song 1994, Bateman 2001, Booth 2004, Booth 2003]
- RAW-264.7 cell; Mus musculus [Cynis 2006]
- rectal cancer cell; Homo sapiens [Logtenberg 2019]
- RKO cell; Homo sapiens [Logtenberg 2019]
- saliva; Ixodes scapularis, Amblyomma maculatum [Adamson 2013]
- salivary gland; Ixodes scapularis, Amblyomma maculatum [Adamson 2013]
- spleen; Bos taurus [Sykes 1999]
- spleen (very low expression); Mus musculus [Hartlage-Ruebsamen 2009]
- squamous cell carcinoma cell; Homo sapiens [Logtenberg 2019]
- thymus; Homo sapiens [Hielscher-Michael 2016]
- thyroid gland; Homo sapiens [Hielscher-Michael 2016]
- U-343 cell (glioma cell); Homo sapiens [Cynis 2006]
- venom; Conus araneosus, Conus frigidus, Conus litteratus, Conus monile, Conus amadis, Conus miles [Vijayasarathy 2018]
- venom gland; Boiga irregularis, Boiga dendrophila [Pawlak 2006]
- ventral brain; Mus musculus [Waniek 2015, Hoefling 2014]

Post-translational modification:
- glycoprotein; Homo sapiens, Rattus norvegicus, Sus scrofa, Bos taurus, Carica papaya, Mus musculus [Busby 1987, Azarkan 2002, Booth 2003, Ruiz-Carrillo 2011]
- glycoprotein (N-glycan sugar moiety is bound to Asn49 in the recombinant enzyme. Presence or absence of glycan has no apparent effect on structure, stability, or enzymatic activity of the enzyme); Homo sapiens [Booth 2003]
- glycoprotein (deglycosylation has no effect on enzymatic activity); Homo sapiens [Schilling 2002]
- glycoprotein (glycosylated structures of sQC are reported in PDB which exhibit divergence in the structures especially at the loop regions constituted by F146-V153 and Q295-I303. A disulfide bridge between C139 and C164 has also been observed in the glycosylated sQC. In the glycosylated structures, the position of W207 resembles the enzyme structure Conf-B); Homo sapiens [Vijayan 2019]
- glycoprotein (presence of terminal mannose residues, mannose and N-acetylglucosamine in a 3:1 molar ratio); Carica papaya [Gololobov 1994]
- glycoprotein (sequence contain potential N-glycosylation sites at Asn53, Asn292, and Asn352); Boiga irregularis, Boiga dendrophila [Pawlak 2006]
- glycoprotein (sequence contains a potential glycosylation site at Asp50); Mus musculus [Schilling 2005]
- glycoprotein (treatment of recombinant enzyme with endoglycosidase H results in decrease of mass by 2 kDa. Deglycosylated enzyme has similar kinetic parameters for conversion of Gln-Gln and Gln-7-amido-4-methylcoumarin as native enzyme); Solanum tuberosum, Arabidopsis thaliana [Schilling 2007a]
- proteolytic modification (sequence contains an ambiguous signal peptide cleavage site leading to a mature enzyme of 345, 340 or 335 amino acids); Boiga irregularis, Boiga dendrophila [Pawlak 2006]

Variants:
- N53A and N123A: no expression of either of the mutants is detected; Carica papaya [Gololobov 1994]
- generation of QC knock-out mice with no neuronal labeling of the enzyme. Deposition of pE-Abeta only in the brain regions of amyloid precursor protein (APP)-transgenic Tg2576 mice with detectable human APP and endogenous QC expression, such as the hippocampus, piriform cortex, and amygdala. Identification of brain regions with substantial expression of human APP and QC in the absence of pE-Abeta deposition (the Edinger-Westphal nucleus and locus coeruleus). In these brain regions, the enzymes required to generate N-truncated Abeta peptides as substrates for QC might be lacking. In APP-transgenic Tg2576 mice, pE-Abeta deposits concentrate in the neocortex and hippocampus and are not detected in the respective subcortical structures affected by this pathology in Alzheimer's disease brains; Mus musculus [Hartlage-Ruebsamen 2018]
- knockout of isoQC dramatically reduces the binding of SIRPalpha to cell surface; Homo sapiens [Wu 2019]
- C113A/C136A (mutant of isoform DromeQC lacking a disulfide bond, without influence on the stability of the enzyme); Drosophila melanogaster [Koch 2012a]
- C136A/C158A (mutant of isoform isoDromeQC lacking a disulfide bond, without influence on the stability of the enzyme); Drosophila melanogaster [Koch 2012a]
- C369A (improvement of enzyme secretion (expressed in Pichia pastoris)); Homo sapiens [Stephan 2009]
- D248A (kcat/KM for Gln-2-naphthylamide is 136fold lower than wild-type value); Homo sapiens [Huang 2008]
- D248A (no activity); Homo sapiens [Huang 2005a]
- D248Q (kcat/KM for Gln-2-naphthylamide is 7123fold lower than wild-type value); Homo sapiens [Huang 2008]
- D305A (kcat/KM for Gln-2-naphthylamide is 1493fold lower than wild-type value); Homo sapiens [Huang 2008]
- D305A (site-directed mutagenesis, in the mutant structure, the hydrogen bonding network between the acidic residues is demolished after incorporating the Ala residue at position 305); Homo sapiens [Vijayan 2019]
- D305E (kcat/KM for Gln-2-naphthylamide is 21000fold lower than wild-type value); Homo sapiens [Huang 2008]
- D305L (no activity); Homo sapiens [Huang 2005a]
- D305N (kcat/KM for Gln-2-naphthylamide is 772fold lower than wild-type value); Homo sapiens [Huang 2008]
- E201D (kcat/KM for Gln-2-naphthylamide is 68fold lower than wild-type value); Homo sapiens [Huang 2008]
- E201D (the ratio of turnover-number to KM-value for Gln-Gln at pH 8.0 is 200fold lower than wild-type ratio); Homo sapiens [Huang 2005a]
- E201L (site-directed mutagenesis, the mutant is inactive, the side chain of L201 has oriented away from the D305 in the mutant structure); Homo sapiens [Vijayan 2019]
- E201Q (almost no catalytic activity); Homo sapiens [Huang 2005a]
- E201Q (site-directed mutagenesis, the mutant is almost inactive, the side chain of L201 has oriented away from the D305 in the mutant structure); Homo sapiens [Vijayan 2019]
- E225G (site-directed mutagenesis, the mutant shows reduced enzymatic activity compared to wild-type); Homo sapiens [Wu 2019]
- E45A (the mutation leads to a drop in the enzyme activity (1.12% activity compared to the wild type enzyme)); Xanthomonas campestris [Huang 2010]
- E45Q (the mutation increases the enzyme activity by an order of magnitude (1079.68% activity compared to the wild type enzyme)); Xanthomonas campestris [Huang 2010]
- E48Q (the mutants pH optimum is shifted towards higher pH values); Zymomonas mobilis [Carrillo 2010]
- E89A (the mutant exhibits 5.46% activity compared to the wild type enzyme); Xanthomonas campestris [Huang 2010]
- F146A (the ratio of turnover-number to KM-value for Gln-Gln at pH 8.0 is 1.43fold lower than wild-type ratio); Homo sapiens [Huang 2005a]
- F325A (the mutant shows a 190fold increase in Ki of PBD150 compared to the wild type enzyme); Homo sapiens [Koch 2012b]
- F325A (the ratio of turnover-number to KM-value for Gln-Gln at pH 8.0 is 4.9fold lower than wild-type ratio); Homo sapiens [Huang 2005a]
- F325N (the mutant shows a 815fold increase in Ki of PBD150 compared to the wild type enzyme); Homo sapiens [Koch 2012b]
- F325Y (the mutant shows a 381fold increase in Ki of PBD150 compared to the wild type enzyme); Homo sapiens [Koch 2012b]
- F43A (the mutant exhibits 5.46% activity compared to the wild type enzyme); Xanthomonas campestris [Huang 2010]
- F87A (the mutant exhibits 3.87% activity compared to the wild type enzyme); Xanthomonas campestris [Huang 2010]
- H140Q (inactive enzyme); Homo sapiens [Bateman 2001]
- H307Q (mutant enzyme with increased KM-value); Homo sapiens [Bateman 2001]
- H319L (kcat/KM for Gln-2-naphthylamide is 15fold lower than wild-type value); Homo sapiens [Huang 2008]
- H319Q (mutant enzyme with increased KM-value); Homo sapiens [Bateman 2001]
- H330Q (inactive enzyme); Homo sapiens [Bateman 2001]
- I303A (the mutation results in a 66.3fold increase in the Ki value of PBD150 compared to the wild type enzyme); Homo sapiens [Koch 2012b]
- I303F (the mutation results in a 6.2fold increase in the Ki value of PBD150 compared to the wild type enzyme); Homo sapiens [Koch 2012b]
- I303N (the mutation results in a 112fold increase in the Ki value of PBD150 compared to the wild type enzyme); Homo sapiens [Koch 2012b]
- I303V (the mutation results in a 1.9fold increase in the Ki value of PBD150 compared to the wild type enzyme); Homo sapiens [Koch 2012b]
- I73N (artificial glycosylation site); Homo sapiens [Stephan 2009]
- I73N/C369A (further improvement of enzyme secretion (expressed in Pichia pastoris)); Homo sapiens [Stephan 2009]
- I74N (artificial glycosylation site); Mus musculus [Stephan 2009]
- K144A (the mutant shows a 1.21fold increase in Ki of PBD150 compared to the wild type enzyme); Homo sapiens [Koch 2012b]
- K144A (the ratio of turnover-number to KM-value for Gln-Gln at pH 8.0 is 1.7fold lower than wild-type ratio); Homo sapiens [Huang 2005a]
- K144M (the mutant shows a 335fold increase in Ki of PBD150 compared to the wild type enzyme); Homo sapiens [Koch 2012b]
- K144R (the mutant shows a 237fold increase in Ki of PBD150 compared to the wild type enzyme); Homo sapiens [Koch 2012b]
- N49A (mutant enzyme is not glycosylated, kinetic properties are indistinguishable from unmutated enzyme); Homo sapiens [Booth 2003]
- Q304L (the ratio of turnover-number to KM-value for Gln-Gln at pH 8.0 is 1.7fold lower than wild-type ratio); Homo sapiens [Huang 2005a]
- Q46E (the mutants pH optimum is shifted towards lower pH values, although the activity towards L-glutamine-2-naphtylamine is some 1000fold lower than the wild type); Myxococcus xanthus [Carrillo 2010]
- R54W (the ratio of turnover-number to KM-value for Gln-Gln at pH 8.0 is 1.4fold lower than wild-type ratio); Homo sapiens [Huang 2005a]
- S160A (kcat/KM for Gln-2-naphthylamide is 3fold lower than wild-type value); Homo sapiens [Huang 2008]
- S160G (kcat/KM for Gln-2-naphthylamide is 68fold lower than wild-type value); Homo sapiens [Huang 2008]
- S160G (site-directed mutagenesis, mutation S160G disrupts the hydrogen bond network at the active site by inducing a swing to the side chain of D248); Homo sapiens [Vijayan 2019]
- S323A (the mutation leads to a significant decrease (0.2fold) in the Ki value of PBD150 compared to the wild type enzyme); Homo sapiens [Koch 2012b]
- S323T (the mutation leads to a significant decrease (0.21fold) in the Ki value of PBD150 compared to the wild type enzyme); Homo sapiens [Koch 2012b]
- S323V (the mutation leads to a strong decrease (0.074fold) in the Ki value of PBD150 compared to the wild type enzyme); Homo sapiens [Koch 2012b]
- W103A (the mutant exhibits 3.05% activity compared to the wild type enzyme); Xanthomonas campestris [Huang 2010]
- W207F (the mutation alters substrate conversion significantly, while the binding constants of inhibitors such as the highly potent PBD150 are minimally affected); Homo sapiens [Ruiz-Carrillo 2011]
- W207F (the mutation reduces the turnover rate (kcat) of the enzyme by about 3.7fold compared to the wild type enzyme); Homo sapiens [Huang 2011]
- W207F (the ratio of turnover-number to KM-value for Gln-Gln at pH 8.0 is 3.45fold lower than wild-type ratio); Homo sapiens [Huang 2005a]
- W207L (the mutation alters substrate conversion significantly, while the binding constants of inhibitors such as the highly potent PBD150 are minimally affected); Homo sapiens [Ruiz-Carrillo 2011]
- W207L (the ratio of turnover-number to KM-value for Gln-Gln at pH 8.0 is 56fold lower than wild-type ratio); Homo sapiens [Huang 2005a]
- W207Q (the mutation alters substrate conversion significantly, while the binding constants of inhibitors such as the highly potent PBD150 are minimally affected); Homo sapiens [Ruiz-Carrillo 2011]
- W329A (the ratio of turnover-number to KM-value for Gln-Gln at pH 8.0 is 297fold lower than wild-type ratio); Homo sapiens [Huang 2005a]
- W329F (the mutation leads to a significant decrease (0.56fold) in the Ki value of PBD150 compared to the wild type enzyme); Homo sapiens [Koch 2012b]
- W329Y (the mutation does not affect the Ki of PBD150 compared to the wild type enzyme); Homo sapiens [Koch 2012b]
- Y115E/Y117E (site-directed mutagenesis); Homo sapiens [Pozzi 2018]
- Y115E/Y117E (site-directed mutagenesis, the double mutation improves the protein solubility compared to wild-type); Homo sapiens [Vijayan 2019]
- Y299A (the mutant shows a 122fold increase in Ki of PBD150 compared to the wild type enzyme); Homo sapiens [Koch 2012b]
- Y299F (the mutant shows a 220fold increase in Ki of PBD150 compared to the wild type enzyme); Homo sapiens [Koch 2012b]

References:
[Busby 1987] Busby, W.H.; Quackenbush, G.E.; Humm, J.; Youngblood, W.W.; Kizer, J.S. An enzyme(s) that converts glutaminyl-peptides into pyroglutamyl-peptides. Presence in pituitary, brain, adrenal medulla, and lymphocytes (1987), J. Biol. Chem., 262, 8532-8536.
[Fischer 1987] Fischer, W.H.; Spiess, J. Identification of a mammalian glutaminyl cyclase converting glutaminyl into pyroglutamyl peptides (1987), Proc. Natl. Acad. Sci. USA, 84, 3628-3632.
[Oberg 1998] Oberg, K.A.; Ruysschaert, J.M.; Azarkan, M.; Smolders, N.; Zerhouni, S.; Wintjens, R.; Amrani, A.; Looze, Y. Papaya glutamine cyclase, a plant enzyme highly resistant to proteolysis, adopts an all-b conformation (1998), Eur. J. Biochem., 258, 214-222.
[Sykes 1999] Sykes, P.A.; Watson, S.J.; Temple, J.S.; Bateman, R.C., Jr. Evidence for tissue-specific forms of glutaminyl cyclase (1999), FEBS Lett., 455, 159-161.
[Gololobov 1994] Gololobov, M.Y.; Song, I.; Wang, W.; Bateman, R.C.M. Steady-state kinetics of glutamine cyclotransferase (1994), Arch. Biochem. Biophys., 309, 300-307.
[Gololobov 1996] Gololobov, M.Y.; Wang, W.; Bateman, R.C., Jr. Substrate and inhibitor specificity of glutamine cyclotransferase (QC) (1996), Biol. Chem. Hoppe-Seyler, 377, 395-398.
[Song 1994] Song, I.; Chuang, C.Z.; Bateman, J.R.C. Molecular cloning, sequence analysis and expression of human pituitary glutaminyl cyclase (1994), J. Mol. Endocrinol., 13, 77-86.
[Bateman 2001] Bateman, R.C., Jr.; Temple, J.S.; Misquitta, S.A.; Booth, R.E. Evidence for essential histidines in human pituitary glutaminyl cyclase (2001), Biochemistry, 40, 11246-11250.
[Schilling 2002] Schilling, S.; Hoffmann, T.; Rosche, F.; Manhart, S.; Wasternack, C.; Demuth, H.U. Heterologous expression and characterization of human glutaminyl cyclase: evidence for a disulfide bond with importance for catalytic activity (2002), Biochemistry, 41, 10849-10857.
[Zerhouni 1997] Zerhouni, S.; Amrani, A.; Nijs, M.; Vandermeers, A.; Looze, Y. Purification and characterization of the plant glutaminyl-peptide cyclotransferase isolated from papaya latex (1997), Int. J. Bio-Chromatogr., 3, 189-206.
[Azarkan 2002] Azarkan, M.; Amrani, A.; Zerhouni, S.; Oberg, K.A.; Ruysschaert, J.M.; Wintjens, R.; Looze, Y. Evidence that thermodynamic stability of papaya glutamine cyclase is only marginal (2002), Biopolymers, 65, 325-335.
[Azarkan 2005] Azarkan, M.; Clantin, B.; Bompard, C.; Belrhali, H.; Baeyens-Volant, D.; Looze, Y.; Villeret, V.; Wintjens, R. Crystallization and preliminary X-ray diffraction studies of the glutaminyl cyclase from Carica papaya latex (2005), Acta Crystallogr. Sect. F, F61, 59-61.
[Booth 2004] Booth, R.E.; Lovell, S.C.; Misquitta, S.A.; Bateman, R.C., Jr. Human glutaminyl cyclase and bacterial zinc aminopeptidase share a common fold and active site (2004), BMC Biol., 2, 2.
[Huang 2005a] Huang, K.F.; Liu, Y.L.; Cheng, W.J.; Ko, T.P.; Wang, A.H. Crystal structures of human glutaminyl cyclase, an enzyme responsible for protein N-terminal pyroglutamate formation (2005), Proc. Natl. Acad. Sci. USA, 102, 13117-13122.
[Booth 2003] Booth, R.E.; Misquitta, S.A.; Bateman, R.C., Jr. Human pituitary glutaminyl cyclase: expression in insect cells and dye affinity purification (2003), Protein Expr. Purif., 32, 141-146.
[Huang 2005b] Huang, K.F.; Liu, Y.L.; Wang, A.H. Cloning, expression, characterization, and crystallization of a glutaminyl cyclase from human bone marrow: a single zinc metalloenzyme (2005), Protein Expr. Purif., 43, 65-72.
[Schilling 2005] Schilling, S.; Cynis, H.; von Bohlen, A.; Hoffmann, T.; Wermann, M.; Heiser, U.; Buchholz, M.; Zunkel, K.; Demuth, H.U. Isolation, catalytic properties, and competitive inhibitors of the zinc-dependent murine glutaminyl cyclase (2005), Biochemistry, 44, 13415-13424.
[Cynis 2006] Cynis, H.; Schilling, S.; Bodnar, M.; Hoffmann, T.; Heiser, U.; Saido, T.C.; Demuth, H. Inhibition of glutaminyl cyclase alters pyroglutamate formation in mammalian cells (2006), Biochim. Biophys. Acta, 1764, 1618-1625.
[Schilling 2007a] Schilling, S.; Stenzel, I.; von Bohlen, A.; Wermann, M.; Schulz, K.; Demuth, H.U.; Wasternack, C. Isolation and characterization of the glutaminyl cyclases from Solanum tuberosum and Arabidopsis thaliana: implications for physiological functions (2007), Biol. Chem., 388, 145-153.
[Pawlak 2006] Pawlak, J.; Manjunatha Kini, R. Snake venom glutaminyl cyclase (2006), Toxicon, 48, 278-286.
[Huang 2008] Huang, K.F.; Wang, Y.R.; Chang, E.C.; Chou, T.L.; Wang, A.H. A conserved hydrogen-bond network in the catalytic centre of animal glutaminyl cyclases is critical for catalysis (2008), Biochem. J., 411, 181-190.
[Gontsarova 2008] Gontsarova, A.; Kaufmann, E.; Tumani, H.; Dressel, A.; Mandel, F.; Wiesmueller, K.H.; Kunert-Keil, C.; Brinkmeier, H. Glutaminyl cyclase activity is a characteristic feature of human cerebrospinal fluid (2008), Clin. Chim. Acta, 389, 152-159.
[Cynis 2008b] Cynis, H.; Rahfeld, J.U.; Stephan, A.; Kehlen, A.; Koch, B.; Wermann, M.; Demuth, H.U.; Schilling, S. Isolation of an isoenzyme of human glutaminyl cyclase: retention in the Golgi complex suggests involvement in the protein maturation machinery (2008), J. Mol. Biol., 379, 966-980.
[Schilling 2008a] Schilling, S.; Appl, T.; Hoffmann, T.; Cynis, H.; Schulz, K.; Jagla, W.; Friedrich, D.; Wermann, M.; Buchholz, M.; Heiser, U.; von Hoersten, S.; Demuth, H.U. Inhibition of glutaminyl cyclase prevents pGlu-Abeta formation after intracortical/hippocampal microinjection in vivo/in situ (2008), J. Neurochem., 106, 1225-1236.
[Schilling 2008b] Schilling, S.; Zeitschel, U.; Hoffmann, T.; Heiser, U.; Francke, M.; Kehlen, A.; Holzer, M.; Hutter-Paier, B.; Prokesch, M.; Windisch, M.; Jagla, W.; Schlenzig, D.; Lindner, C.; Rudolph, T.; Reuter, G.; Cynis, H.; Montag, D.; Demuth, H.U.; Rossner, S. Glutaminyl cyclase inhibition attenuates pyroglutamate Abeta and Alzheimers disease-like pathology (2008), Nat. Med., 14, 1106-1111.
[Cornell 2009] Cornell, H.J.; Doherty, W.; Stelmasiak, T. Papaya latex enzymes capable of detoxification of gliadin (2009), Amino Acids, 38, 155-165.
[Hook 2008] Hook, V.; Schechter, I.; Demuth, H.U.; Hook, G. Alternative pathways for production of beta-amyloid peptides of Alzheimers disease (2008), Biol. Chem., 389, 993-1006.
[Stephan 2009] Stephan, A.; Wermann, M.; Von Bohlen, A.; Koch, B.; Cynis, H.; Demuth, H.; Schilling, S. Mammalian glutaminyl cyclases and their isoenzymes have identical enzymatic characteristics (2009), FEBS J., 276, 6522-6536.
[Hartlage-Ruebsamen 2009] Hartlage-Ruebsamen, M.; Staffa, K.; Waniek, A.; Wermann, M.; Hoffmann, T.; Cynis, H.; Schilling, S.; Demuth, H.U.; Rossner, S. Developmental expression and subcellular localization of glutaminyl cyclase in mouse brain (2009), Int. J. Dev. Neurosci., 27, 825-835.
[Hartlage-Ruebsamen 2011] Hartlage-Ruebsamen, M.; Morawski, M.; Waniek, A.; Jaeger, C.; Zeitschel, U.; Koch, B.; Cynis, H.; Schilling, S.; Schliebs, R.; Demuth, H.U.; Rossner, S. Glutaminyl cyclase contributes to the formation of focal and diffuse pyroglutamate (pGlu)-Abeta deposits in hippocampus via distinct cellular mechanisms (2011), Acta Neuropathol., 121, 705-719.
[Bowser 2013] Bowser, T.E.; Trawick, M.L. Probing the specificity of gamma-glutamylamine cyclotransferase: an enzyme involved in the metabolism of transglutaminase-catalyzed protein crosslinks (2013), Amino Acids, 44, 143-150.
[Ruiz-Carrillo 2011] Ruiz-Carrillo, D.; Koch, B.; Parthier, C.; Wermann, M.; Dambe, T.; Buchholz, M.; Ludwig, H.H.; Heiser, U.; Rahfeld, J.U.; Stubbs, M.T.; Schilling, S.; Demuth, H.U. Structures of glycosylated mammalian glutaminyl cyclases reveal conformational variability near the active center (2011), Biochemistry, 50, 6280-6288.
[Koch 2012a] Koch, B.; Kolenko, P.; Buchholz, M.; Ruiz Carrillo, D.; Parthier, C.; Wermann, M.; Rahfeld, J.U.; Reuter, G.; Schilling, S.; Stubbs, M.T.; Demuth, H.U. Crystal structures of glutaminyl cyclases (QCs) from Drosophila melanogaster reveal active site conservation between insect and mammalian QCs (2012), Biochemistry, 51, 7383-7392.
[Carrillo 2010] Carrillo, D.R.; Parthier, C.; Jaenckel, N.; Grandke, J.; Stelter, M.; Schilling, S.; Boehme, M.; Neumann, P.; Wolf, R.; Demuth, H.U.; Stubbs, M.T.; Rahfeld, J.U. Kinetic and structural characterization of bacterial glutaminyl cyclases from Zymomonas mobilis and Myxococcus xanthus (2010), Biol. Chem., 391, 1419-1428.
[Koch 2012b] Koch, B.; Buchholz, M.; Wermann, M.; Heiser, U.; Schilling, S.; Demuth, H.U. Probing secondary glutaminyl cyclase (QC) inhibitor interactions applying an in silico-modeling/site-directed mutagenesis approach: implications for drug development (2012), Chem. Biol. Drug Des., 80, 937-946.
[Huang 2011] Huang, K.F.; Liaw, S.S.; Huang, W.L.; Chia, C.Y.; Lo, Y.C.; Chen, Y.L.; Wang, A.H. Structures of human Golgi-resident glutaminyl cyclase and its complexes with inhibitors reveal a large loop movement upon inhibitor binding (2011), J. Biol. Chem., 286, 12439-12449.
[Huang 2010] Huang, W.L.; Wang, Y.R.; Ko, T.P.; Chia, C.Y.; Huang, K.F.; Wang, A.H. Crystal structure and functional analysis of the glutaminyl cyclase from Xanthomonas campestris (2010), J. Mol. Biol., 401, 374-388.
[Waniek 2015] Waniek, A.; Hartlage-Ruebsamen, M.; Hoefling, C.; Kehlen, A.; Schilling, S.; Demuth, H.U.; Rossner, S. Identification of thyrotropin-releasing hormone as hippocampal glutaminyl cyclase substrate in neurons and reactive astrocytes (2015), Biochim. Biophys. Acta, 1852, 146-155.
[Becker 2016] Becker, A.; Eichentopf, R.; Sedlmeier, R.; Waniek, A.; Cynis, H.; Koch, B.; Stephan, A.; Baeuscher, C.; Kohlmann, S.; Hoffmann, T.; Kehlen, A.; Berg, S.; Freyse, E.J.; Osmand, A.; Plank, A.C.; Rossner, S.; von Hoersten, S.; Graubner, S.; Demuth, H.U.; Schilling, S. IsoQC (QPCTL) knock-out mice suggest differential substrate conversion by glutaminyl cyclase isoenzymes (2016), Biol. Chem., 397, 45-55.
[Adamson 2013] Adamson, S.W.; Browning, R.E.; Chao, C.C.; Bateman, R.C.; Ching, W.M.; Karim, S. Molecular characterization of tick salivary gland glutaminyl cyclase (2013), Insect Biochem. Mol. Biol., 43, 781-793.
[Hoefling 2014] Hoefling, C.; Indrischek, H.; Hoepcke, T.; Waniek, A.; Cynis, H.; Koch, B.; Schilling, S.; Morawski, M.; Demuth, H.U.; Rossner, S.; Hartlage-Ruebsamen, M. Mouse strain and brain region-specific expression of the glutaminyl cyclases QC and isoQC (2014), Int. J. Dev. Neurosci., 36, 64-73.
[Cynis 2014] Cynis, H.; Funkelstein, L.; Toneff, T.; Mosier, C.; Ziegler, M.; Koch, B.; Demuth, H.U.; Hook, V. Pyroglutamate-amyloid-beta and glutaminyl cyclase are colocalized with amyloid-beta in secretory vesicles and undergo activity-dependent, regulated secretion (2014), Neurodegener. Dis., 14, 85-97.
[Bridel 2017] Bridel, C.; Hoffmann, T.; Meyer, A.; Durieux, S.; Koel-Simmelink, M.A.; Orth, M.; Scheltens, P.; Lues, I.; Teunissen, C.E. Glutaminyl cyclase activity correlates with levels of Abeta peptides and mediators of angiogenesis in cerebrospinal fluid of Alzheimers disease patients (2017), Alzheimers Res. Ther., 9, 38 .
[Bender 2019] Bender, P.; Egger, A.; Westermann, M.; Taudte, N.; Sculean, A.; Potempa, J.; Moeller, B.; Buchholz, M.; Eick, S. Expression of human and Porphyromonas gingivalis glutaminyl cyclases in periodontitis and rheumatoid arthritis-A pilot study (2019), Arch. Oral Biol., 97, 223-230 .
[Li 2016] Li, M.; Dong, Y.; Yu, X.; Zou, Y.; Zheng, Y.; Bu, X.; Quan, J.; He, Z.; Wu, H. Inhibitory effect of flavonoids on human glutaminyl cyclase (2016), Bioorg. Med. Chem., 24, 2280-2286 .
[Ngo 2018] Ngo, V.T.H.; Hoang, V.H.; Tran, P.T.; Van Manh, N.; Ann, J.; Kim, E.; Cui, M.; Choi, S.; Lee, J.; Kim, H.; Ha, H.J.; Choi, K.; Kim, Y.H.; Lee, J. Structure-activity relationship investigation of Phe-Arg mimetic region of human glutaminyl cyclase inhibitors (2018), Bioorg. Med. Chem., 26, 3133-3144 .
[Wu 2019] Wu, Z.; Weng, L.; Zhang, T.; Tian, H.; Fang, L.; Teng, H.; Zhang, W.; Gao, J.; Hao, Y.; Li, Y.; Zhou, H.; Wang, P. Identification of glutaminyl cyclase isoenzyme isoQC as a regulator of SIRPalpha-CD47 axis (2019), Cell Res., 29, 502-505 .
[Xu 2019] Xu, A.; He, F.; Yu, C.; Qu, Y.; Zhang, Q.; Lv, J.; Zhang, X.; Ran, Y.; Wei, C.; Wu, J. The development of small molecule inhibitors of glutaminyl cyclase and isoglutaminyl cyclase for Alzheimers disease (2019), ChemistrySelect, 4, 10591-10600 .
[Schlenzig 2018] Schlenzig, D.; Cynis, H.; Hartlage-Ruebsamen, M.; Zeitschel, U.; Menge, K.; Fothe, A.; Ramsbeck, D.; Spahn, C.; Wermann, M.; Rossner, S.; Buchholz, M.; Schilling, S.; Demuth, H.U. Dipeptidyl-peptidase activity of meprin beta links N-truncation of Abeta with glutaminyl cyclase-catalyzed pGlu-Abeta formation (2018), J. Alzheimers Dis., 66, 359-375 .
[Pozzi 2018] Pozzi, C.; Di Pisa, F.; Benvenuti, M.; Mangani, S. The structure of the human glutaminyl cyclase-SEN177 complex indicates routes for developing new potent inhibitors as possible agents for the treatment of neurological disorders (2018), J. Biol. Inorg. Chem., 23, 1219-1226 .
[Vijayasarathy 2018] Vijayasarathy, M.; Basheer, S.M.; Balaram, P. Cone snail glutaminyl cyclase sequences from transcriptomic analysis and mass spectrometric characterization of two pyroglutamyl conotoxins (2018), J. Proteome Res., 17, 2695-2703 .
[Hielscher-Michael 2016] Hielscher-Michael, S.; Griehl, C.; Buchholz, M.; Demuth, H.U.; Arnold, N.; Wessjohann, L.A. Natural products from microalgae with potential against Alzheimers disease sulfolipids are potent glutaminyl cyclase inhibitors (2016), Mar. Drugs, 14, 203 .
[Hartlage-Ruebsamen 2018] Hartlage-Ruebsamen, M.; Bluhm, A.; Piechotta, A.; Linnert, M.; Rahfeld, J.U.; Demuth, H.U.; Lues, I.; Kuhn, P.H.; Lichtenthaler, S.F.; Rossner, S.; Hoefling, C. Immunohistochemical evidence from APP-transgenic mice for glutaminyl cyclase as drug target to diminish pE-Abeta formation (2018), Molecules, 23, 924 .
[Logtenberg 2019] Logtenberg, M.E.W.; Jansen, J.H.M.; Raaben, M.; Toebes, M.; Franke, K.; Brandsma, A.M.; Matlung, H.L.; Fauster, A.; Gomez-Eerland, R.; Bakker, N.A.M.; van der Schot, S.; Marijt, K.A.; Verdoes, M.; Haanen, J.B.A.G.; van den Berg, J.H.; Neefjes, J.; van den Berg, T.K.; Brummelkamp, T.R.; Leusen, J.H.W.; Scheeren, F.A.; Schumacher, T.N. Glutaminyl cyclase is an enzymatic modifier of the CD47-SIRPalpha axis and a target for cancer immunotherapy (2019), Nat. Med., 25, 612-619 .
[Vijayan 2019] Vijayan, D.K.; Zhang, K.Y.J. Human glutaminyl cyclase Structure, function, inhibitors and involvement in Alzheimers disease (2019), Pharmacol. Res., 147, 104342 .
[Tran 2019] Tran, P.; Hoang, V.; Lee, J.; Hien, T.; Tung, N.; Ngo, S. In vitro and in silico determination of glutaminyl cyclase inhibitors (2019), RSC Adv., 9, 29619-29627 .